Organism: Homo sapiens
Source: Almen2009, classes

Members (4):
- SFXN1, SFXN2, SFXN4, SFXN5

Category: Other_transporters;Sidoreflexins